Organism: Homo sapiens

Regulation collected from pathway and interaction resources:
1. DMC1 (Meiotic recombination protein DMC1 homolog) activates [this gene product] [SIGNOR; PMID 10525529]
2. RAD51 (DNA repair protein RAD51 homolog 1) activates [this gene product] [SIGNOR; PMID 10525529]

Intercellular roles and location: intracellular

Target: SYCP3
Identifier: Q8IZU3
Protein name: Synaptonemal complex protein 3